Pathway figure: TLR4 signaling pathway is highly regulated
Paper: Gene-specific control of the TLR-induced inflammatory response. Simmie L. Foster, et al. Clin Immunol. ;130(1):7-15. PMC3252731, F1
Automatic matches of the figure's words to Homo sapiens gene names (unchecked): TLR4, MYD88, IRAK4, IRAK1, TBK1, TRAF6, IRF3, ST2
Automatic matches of the figure's words to Mus musculus gene names (unchecked): Tlr4, Myd88, Irak4, Irak1, Tbk1, Traf6, Irf3

Caption: The TLR4 signaling pathway is highly regulated. A. Following LPS binding, TLR4 signals through two main adaptor molecules, MyD88 and TRIF. In the MyD88 dependent pathway, IRAK1 and IRAK4 are phosphorylated, then dissociate from the complex and activate TRAF6. TRAF6 activates the MAP kinases ERK, JNK, and p38, as well as the IKK complex. IKK phosphorylates IκBα, leading to its degradation, releasing NFκB to enter the nucleus and activate gene transcription. In the TRIF dependent pathway, TBK-1 phosphorylates IRF3, which then dimerizes and enters the nucleus to transcribe Type 1 IFN-inducible genes. TRIF signaling also leads to a delayed NFκB response. B. TLR4 induces multiple negative regulators. A20 deubiquitinates and deactivates TRAF6. IRAKM may inhibit dissociation of IRAK1 from the receptor complex. SIGRR and ST2 are inhibitory cell-surface receptors. SOCS1 inhibits IFNR signaling, SHIP antagonizes PI3K, and MyD88s is a non-functional splice variant of MyD88. An unknown regulator likely inhibits IRF3 phosphorylation. IL-10, TGFβ, and cholinergic stimulation also inhibit induction of proinflammatory cytokines. Schematic adapted with permission of D. Hargreaves.
